Pathway figure: Coptisine ameliorates colitis in mice by modulating cPLA2/TRPM8/CGRP-1 signaling pathways and strengthening intestinal barrier function
Paper: Coptisine ameliorates colitis in mice by modulating cPLA2/TRPM8/CGRP-1 signaling pathways and strengthening intestinal barrier function. Wenbin Wu, et al. Braz J Med Biol Res. 2025 Mar 03;58(NA). PMC11884773, F1
Automatic matches of the figure's words to Homo sapiens gene names (unchecked): TRPA1, TRPM8, TRPV1, CDH1

Caption: Coptisine has been found to protect against colitis symptoms, improve intestinal barrier function in mice, upregulate TRP family proteins to modulate colon inflammation, reduce intestinal inflammation, and enhance mucosal barrier integrity. Its anti-inflammatory mechanism involves the cPLA2/TRPM8/CGRP-1 signaling pathway, offering a potential therapeutic strategy for treating ulcerative colitis. TNF-α: tumor necrosis factor-alpha; IFN-γ: interferon gamma; IL-6: interleukin 6; TRPM8: transient receptor potential cation subfamily M member 8; TRPV1: transient receptor potential vanilloid 1; TRPA1: transient receptor potential ankyrin 1; cPLA2 cytosolic phospholipase A2; CGRP-1: calcitonin gene-related peptide-1
